MLXIP
Organism: Homo sapiens

Complexes listed under this subunit:
- MondoA-Mlx complex: MLXIP, MLX [Compleat, ComplexPortal, hu.MAP2, hu.MAP3; PMID 14755292, 11073985, 24384812]